Organism: Psychromonas ingrahamii 37
Source: RegPrecise 3
Regulator type: Transcription factor
Regulation mode: repressor
Size: 2 genes in 1 operons
Method: comparative genomics reconstruction; positions are relative to the first gene's start codon

Regulated operons:
- treB-treC. Sites: TAATGGGAGCATTCCCATTT at -134 (score 6.5); AATTGGGAGCGCTCCCATAA at -47 (score 5.7). Genes: treB (Ping_0522): PTS system, trehalose-specific IIB component (EC 2.7.1.69) / PTS system, trehalose-specific IIC component (EC 2.7.1.69); treC (Ping_0523): Trehalose-6-phosphate hydrolase (EC 3.2.1.93).

Regulon: TreR regulon
Biological process: Trehalose utilization
Effector: Trehalose-6-phosphate
Regulator family: LacI
Regulator locus tag: Ping_3233
Regulog: TreR - Psychromonadaceae/Aeromonadales
